Transcription factor: GATA6 (GATA binding protein 6)
Species: Homo sapiens
Database: TRRUST v2
Content: regulatory links found by sentence-based text mining and checked by hand

Activated targets (4):
- CYP17A1 (cytochrome P450 family 17 subfamily A member 1): PMID 15284005, 14988427
- SULT2A1 (sulfotransferase family 2A member 1): PMID 15388788, 19497978
- DAB2 (DAB adaptor protein 2): PMID 16024609
- CYP11A1 (cytochrome P450 family 11 subfamily A member 1): PMID 15284005

Repressed targets (2):
- PLAU (plasminogen activator, urokinase): PMID 15231498
- CAV1 (caveolin 1): PMID 21514437

Targets, direction not stated (3):
- DKK1 (dickkopf Wnt signaling pathway inhibitor 1): PMID 21811562
- APOA1 (apolipoprotein A1): PMID 14659877
- VWF (von Willebrand factor): PMID 12511565
